T Cell Receptor Signaling (SBML model, repository sybila/biodivine-boolean-models) (part 3 of 3)

Publication: PMID 17722974

Cellular decisions are determined by complex molecular interaction networks. Large-scale signaling networks are currently being reconstructed, but the kinetic parameters and quantitative data that would allow for dynamic modeling are still scarce. Therefore, computational studies based upon the structure of these networks are of great interest. Here, a methodology relying on a logical formalism is applied to the functional analysis of the complex signaling network governing the activation of T cells via the T cell receptor, the CD4/CD8 co-receptors, and the accessory signaling receptor CD28. Our large-scale Boolean model, which comprises 94 nodes and 123 interactions and is based upon well-established qualitative knowledge from primary T cells, reveals important structural features (e.g., feedback loops and network-wide dependencies) and recapitulates the global behavior of this network for an array of published data on T cell activation in wild-type and knock-out conditions. More importantly, the model predicted unexpected signaling events after antibody-mediated perturbation of CD28 and after genetic knockout of the kinase Fyn that were subsequently experimentally validated. Finally, we show that the logical model reveals key elements and potential failure modes in network functioning and provides candidates for missing links. In summary, our large-scale logical model for T cell activation proved to be a promising in silico tool, and it inspires immunologists to ask new questions. We think that it holds valuable potential in foreseeing the effects of drugs and network modifications.

- bclxl [cytosol]: level 1 if not (S_14 = 1); otherwise 0
   inputs: bad [cytosol] (inhibits)
   bad inhibits bclxl[1, 2, 3].
- tcrb [cytosol]: level 1 if S_23 = 1 and not (S_80 = 1); otherwise 0
   inputs: ccblp1 [cytosol] (inhibits), tcrlig [cytosol] (activates)
   Tcrlig activates tcr. Ccblp1 deactivates tcrb and is dominant over tcrlig [1,2].
- lckr [cytosol]: level 1 if S_56 = 1; otherwise 0
   inputs: lckr_input [extracellular] (activates)
   Input to the system (presence of Lck in the cell). Default value is 1. [1].
- dgk [cytosol]: level 1 if S_7 = 1; otherwise 0
   inputs: tcrb [cytosol] (activates)
   dgks get activated after tcr activation [1].
- mlk3 [cytosol]: level 1 if S_31 = 1 or S_43 = 1; otherwise 0
   inputs: hpk1 [cytosol] (activates), rac1p1 [cytosol] (activates)
   hpk1 or rac1p1 activate mlk3 [1].
- cd45 [cytosol]: level 1 if S_72 = 1; otherwise 0
   inputs: unknown_input [extracellular] (activates)
   Regulation of cd45 is not clear, thus we set an external input to it. Default value is 1. [1].
- tcrp [cytosol]: level 1 if S_7 = 1 and (S_98 = 1 or S_18 = 1); otherwise 0
   inputs: tcrb [cytosol] (activates), lckp1 [cytosol] (activates), fyn [cytosol] (activates)
   Fyn and tcrb or lckp1 and tcrb activate tcrp [1].
- vav1 [cytosol]: level 1 if S_42 = 1 or S_50 = 1 and S_83 = 1; otherwise 0
   inputs: zap70 [cytosol] (activates), xx [cytosol] (activates), sh3bp2 [cytosol] (activates)
   Vav1 can be activated by active ZAP70 and sh3bp2 or active kinase x [1].
- bad [cytosol]: level 1 if not (S_30 = 1); otherwise 0
   inputs: pkb [cytosol] (inhibits)
   pkb inhibits bad [1,2].
- bcat [cytosol]: level 1 if not (S_38 = 1); otherwise 0
   inputs: gsk3 [cytosol] (inhibits)
   Gsk3 inhibits bcat [1,2].
- lat [cytosol]: level 1 if S_50 = 1; otherwise 0
   inputs: zap70 [cytosol] (activates)
   ZAP70 activates lat [1].
- bcl10 [cytosol]: level 1 if S_84 = 1; otherwise 0
   inputs: unknown_input2 [extracellular] (activates)
   Regulation of bcl10 is not clear, thus we set an external input to it. Default value is 1. [1].
- fyn [cytosol]: level 1 if S_7 = 1 and S_8 = 1 or S_98 = 1 and S_11 = 1; otherwise 0
   inputs: lckr [cytosol] (activates), tcrb [cytosol] (activates), cd45 [cytosol] (activates), lckp1 [cytosol] (activates)
   lckp1 activates fyn when cd45 is active or tcrb activates fyn when lckr is active [1].
- mekk1 [cytosol]: level 1 if S_94 = 1 or S_40 = 1 or S_43 = 1; otherwise 0
   inputs: rac1p2 [cytosol] (activates), hpk1 [cytosol] (activates), cdc42 [cytosol] (activates)
   Cdc42, Hpk1 and rac1p2 each activate mekk1 [1].
- creb [cytosol]: level 1 if S_54 = 1; otherwise 0
   inputs: rsk [cytosol] (activates)
   rsk activates creb [1].
- cd28 [cytosol]: level 1 if S_101 = 1; otherwise 0
   inputs: cd28_input [extracellular] (activates)
   Ligand_antibody is a positive regulator of CD28 [1].
- vav3 [cytosol]: level 1 if S_83 = 1; otherwise 0
   inputs: sh3bp2 [cytosol] (activates)
   sh3bp2 activates vav3 [1].
- tcrlig [cytosol]: level 1 if S_53 = 1; otherwise 0
   inputs: tcrlig_input [extracellular] (activates)
   Ligand_antibody is a positive regulator of tcrlig [1].
- ikkg [cytosol]: level 1 if S_78 = 1 and S_90 = 1; otherwise 0
   inputs: card11a [cytosol] (activates), pkcth [cytosol] (activates)
   card11a and pkcth activate ikg [1, 2, 3, 4, 5].
- calpr1 [cytosol]: level 1 if S_84 = 1; otherwise 0
   inputs: unknown_input2 [extracellular] (activates)
   Regulation of calpr1 is not clear, thus we set an external input to it. Default value is 0. [1].
- raf [cytosol]: level 1 if S_76 = 1; otherwise 0
   inputs: ras [cytosol] (activates)
- gads [cytosol]: level 1 if S_16 = 1; otherwise 0
   inputs: lat [cytosol] (activates)
   lat activates gads [1].
- camk2 [cytosol]: level 1 if S_63 = 1; otherwise 0
   inputs: cam [cytosol] (activates)
   cam (calmodulin) activates calmodulin-dependent kinase II (camk2) [1,2].
- fkhr [cytosol]: level 1 if not (S_30 = 1); otherwise 0
   inputs: pkb [cytosol] (inhibits)
   pkb inhibits fkhr [1,2].
- pkb [cytosol]: level 1 if S_70 = 1; otherwise 0
   inputs: pdk1 [cytosol] (activates)
   pdk1 activates pkb [1].
- rac1p1 [cytosol]: level 1 if S_62 = 1 and S_13 = 1; otherwise 0
   inputs: vav1 [cytosol] (activates), rac1r [cytosol] (activates)
   Rac1r and vav1 activate rac1p1 [1].
- shp2 [cytosol]: level 1 if S_100 = 1; otherwise 0
   inputs: gab2 [cytosol] (activates)
   Gab2 activates shp2 [1].
- grb2 [cytosol]: level 1 if S_16 = 1; otherwise 0
   inputs: lat [cytosol] (activates)
   grb2 activates grb2 [1,2,3].
- itk [cytosol]: level 1 if S_95 = 1 and S_50 = 1 and S_39 = 1; otherwise 0
   inputs: zap70 [cytosol] (activates), pip3 [cytosol] (activates), slp76 [cytosol] (activates)
   Itk is activated by pip3 when slp76 and zap70 are also active [1].
- ap1 [cytosol]: level 1 if S_77 = 1 and S_59 = 1; otherwise 0
   inputs: fos [cytosol] (activates), jun [cytosol] (activates)
   Jun and fos activate ap1 [1].
- nfat [cytosol]: level 1 if S_91 = 1; otherwise 0
   inputs: calcin [cytosol] (activates)
   calcineurin dephosphorylates nfat leading to nuclear translocation and activation of nfat [1,2, 3, 4].
- p70s [cytosol]: level 1 if S_70 = 1; otherwise 0
   inputs: pdk1 [cytosol] (activates)
   pdk1 activates p70s [1].
- gsk3 [cytosol]: level 1 if not (S_30 = 1); otherwise 0
   inputs: pkb [cytosol] (inhibits)
   pkb inhibits p27k [1,2,3].
- slp76 [cytosol]: level 1 if S_50 = 1 and S_27 = 1 and not (S_100 = 1); otherwise 0
   inputs: zap70 [cytosol] (activates), gads [cytosol] (activates), gab2 [cytosol] (inhibits)
   zap70 and gads are required for activation of slp76, while gab2 deactivates slp76 and is dominant over both positive regulators [1,2,3,4,5].
- rac1p2 [cytosol]: level 1 if S_62 = 1 and S_22 = 1; otherwise 0
   inputs: rac1r [cytosol] (activates), vav3 [cytosol] (activates)
   Vav3 and rac1r activate rac1p2 [1].
- abl [cytosol]: level 1 if S_98 = 1 or S_18 = 1; otherwise 0
   inputs: lckp1 [cytosol] (activates), fyn [cytosol] (activates)
   fyn or lckp1 activate abl [1].
- xx [cytosol]: level 1 if S_21 = 1; otherwise 0
   inputs: cd28 [cytosol] (activates)
   x is activated by cdc28 [1].
- hpk1 [cytosol]: level 1 if S_16 = 1; otherwise 0
   inputs: lat [cytosol] (activates)
   lat activates hpk1 [1].
- p21c [cytosol]: level 1 if not (S_30 = 1); otherwise 0
   inputs: pkb [cytosol] (inhibits)
   pkb inhibits p21c [1, 2, 3].
- csk [cytosol]: level 1 if S_64 = 1; otherwise 0
   inputs: pag [cytosol] (activates)
   pag activates csk [1].
- nfkb [cytosol]: level 1 if not (S_60 = 1); otherwise 0
   inputs: ikb [cytosol] (inhibits)
   ikb inhibits nfkb [1,2].
- mkk4 [cytosol]: level 1 if S_10 = 1 or S_19 = 1; otherwise 0
   inputs: mekk1 [cytosol] (activates), mlk3 [cytosol] (activates)
   Mekk1 or mlk3 activate mkk4 [1].
- gap [cytosol]: level 1 if S_92 = 1; otherwise 0
   inputs: unknown_input3 [extracellular] (activates)
   GTP activating proteins (gaps) are important regulators of ras activation but their own regulation is not clear[2]; they are included in the model with an external input. [1].
- cre [cytosol]: level 1 if S_20 = 1; otherwise 0
   inputs: creb [cytosol] (activates)
   Creb activates cre [1].
- zap70 [cytosol]: level 1 if S_12 = 1 and S_41 = 1 and not (S_80 = 1); otherwise 0
   inputs: abl [cytosol] (activates), ccblp1 [cytosol] (inhibits), tcrp [cytosol] (activates)
   Abl and tcrp activate zap70, while ccblp1 deactivates zap70 and is dominant over the positive regulators [1,2].
- rasgrp [cytosol]: level 1 if S_2 = 1; otherwise 0
   inputs: dag [cytosol] (activates)
   dag activates rasgrp [1].
- Dummy [cytosol]: level 1 if S_55 = 1 and S_50 = 1 and S_13 = 1 and S_34 = 1 and S_39 = 1 and not (S_87 = 1); otherwise 0
   inputs: ccblp2 [cytosol] (inhibits), zap70 [cytosol] (activates), vav1 [cytosol] (activates), itk [cytosol] (activates), plcgb [cytosol] (activates), slp76 [cytosol] (activates)
- rsk [cytosol]: level 1 if S_75 = 1; otherwise 0
   inputs: erk [cytosol] (activates)
   erk activates rsk via phosphorylation[1, 2].
- plcgb [cytosol]: level 1 if S_16 = 1; otherwise 0
   inputs: lat [cytosol] (activates)
   plcgb is activated by lat [1].
- cyc1 [cytosol]: level 1 if not (S_38 = 1); otherwise 0
   inputs: gsk3 [cytosol] (inhibits)
   Gsk3 inhibits cyc1 [1,2].
- jun [cytosol]: level 1 if S_71 = 1; otherwise 0
   inputs: jnk [cytosol] (activates)
   jnk activates jun[1,2].
- ikb [cytosol]: level 1 if not (S_82 = 1); otherwise 0
   inputs: ikkab [cytosol] (inhibits)
   ikkab inhibits ikb [1,2,3].
- card11 [cytosol]: level 1 if S_72 = 1; otherwise 0
   inputs: unknown_input [extracellular] (activates)
   Regulation of card11 is not clear, thus we set an external input to it. Default value is 1. [1].
- rac1r [cytosol]: level 1 if S_72 = 1; otherwise 0
   inputs: unknown_input [extracellular] (activates)
   Input to the system (presence of rac1 in the cell). Default value is 1. [1].
- cam [cytosol]: level 1 if S_97 = 1; otherwise 0
   inputs: ca [cytosol] (activates)
   Calcium binds to calmodulin and activates calmodulin [1,2].
- pag [cytosol]: level 1 if S_18 = 1 and not (S_7 = 1); otherwise 0
   inputs: tcrb [cytosol] (inhibits), fyn [cytosol] (activates)
   Pag is activated by fyn and deactivated by tcrb [1]. Tcrb is dominant over fyn activation [1].
- plcga [cytosol]: level 1 if S_55 = 1 and S_50 = 1 and S_13 = 1 and S_34 = 1 and S_39 = 1 and not (S_87 = 1); otherwise 0
   inputs: ccblp2 [cytosol] (inhibits), zap70 [cytosol] (activates), vav1 [cytosol] (activates), itk [cytosol] (activates), plcgb [cytosol] (activates), slp76 [cytosol] (activates)
   Plcga can be activates by itk and plgb and slp76 and vav1 and zap 70, OR plgb and rlk and slp76 and vav1 and zap 70. Plcga has on dominant negative regulator: ccblp2 [1].
- mek [cytosol]: level 1 if S_26 = 1; otherwise 0
   inputs: raf [cytosol] (activates)
   Raf activates mek [1].
- akap79 [cytosol]: level 1 if S_84 = 1; otherwise 0
   inputs: unknown_input2 [extracellular] (activates)
   Regulation of akap79 is not clear, thus we set an external input to it. Default value is 0. [1].
- ip3 [cytosol]: level 1 if S_65 = 1; otherwise 0
   inputs: plcga [cytosol] (activates)
   Plcga activates ip3 [1].
- lckp2 [cytosol]: level 1 if S_8 = 1 and S_7 = 1; otherwise 0
   inputs: lckr [cytosol] (activates), tcrb [cytosol] (activates)
   The second pool of lck is activated by tcrb and lckr [1].
- pdk1 [cytosol]: level 1 if S_95 = 1; otherwise 0
   inputs: pip3 [cytosol] (activates)
   pip3 is required for pdk1 activation[1,2].
- jnk [cytosol]: level 1 if S_19 = 1 or S_47 = 1; otherwise 0
   inputs: mkk4 [cytosol] (activates), mekk1 [cytosol] (activates)
   Mekk1 and mkk4 each activate jnk [1].
- malt1 [cytosol]: level 1 if S_72 = 1; otherwise 0
   inputs: unknown_input [extracellular] (activates)
   Regulation of malt1 is not clear, thus we set an external input to it. Default value is 1. [1]
- rlk [cytosol]: level 1 if S_98 = 1; otherwise 0
   inputs: lckp1 [cytosol] (activates)
   lckp1 activates rlk [1].
- erk [cytosol]: level 1 if S_66 = 1; otherwise 0
   inputs: mek [cytosol] (activates)
   mek activates erk [1].
- ras [cytosol]: level 1 if S_79 = 1 and S_51 = 1 and not (S_48 = 1); otherwise 0
   inputs: rasgrp [cytosol] (activates), gap [cytosol] (inhibits), sos [cytosol] (activates)
   sos and rasgrp and NOT gap activates ras [1].
- fos [cytosol]: level 1 if S_75 = 1; otherwise 0
   inputs: erk [cytosol] (activates)
   erk activates fos [1].
- card11a [cytosol]: level 1 if S_73 = 1 and S_61 = 1 and S_17 = 1; otherwise 0
   inputs: card11 [cytosol] (activates), bcl10 [cytosol] (activates), malt1 [cytosol] (activates)
   The binding of malt1 to card11 and bcl10 forms the active card11 complex [1].
- sos [cytosol]: level 1 if S_33 = 1; otherwise 0
   inputs: grb2 [cytosol] (activates)
   grb2 activates sos [1].
- ccblp1 [cytosol]: level 1 if S_81 = 1 and S_50 = 1; otherwise 0
   inputs: zap70 [cytosol] (activates), ccblr [cytosol] (activates)
   ccbl binds to activated (and thus phosphorylated) zap70, leading to the ubiquination and subsequent degradation of zap70 and tcr[31]. This is one out of 2 mechanisms ccbl is involved in, and we call it ccblp1 (pool 1, see legend). Since ccbl mediated degradation has to be slower than the early events, t
- ccblr [cytosol]: level 1 if S_72 = 1; otherwise 0
   inputs: unknown_input [extracellular] (activates)
   Input to the system (presence of ccbl in the cell). Default value is 1. [1]
- ikkab [cytosol]: level 1 if S_24 = 1 and S_28 = 1; otherwise 0
   inputs: ikkg [cytosol] (activates), camk2 [cytosol] (activates)
   ikkg and camk2 activate ikkab [1,2,3,4].
- sh3bp2 [cytosol]: level 1 if S_50 = 1 and S_16 = 1; otherwise 0
   inputs: zap70 [cytosol] (activates), lat [cytosol] (activates)
   sh3bp2 is activated by lat and zap70 [1,2].
- camk4 [cytosol]: level 1 if S_63 = 1; otherwise 0
   inputs: cam [cytosol] (activates)
   camk2 activation is dependent on calmodulin (cam) activation [1,2].
- pten [cytosol]: level 1 if S_84 = 1; otherwise 0
   inputs: unknown_input2 [extracellular] (activates)
   Regulation of pten is not clear, thus we set an external input. Default value is 0. [1].
- ccblp2 [cytosol]: level 1 if S_81 = 1 and S_18 = 1; otherwise 0
   inputs: ccblr [cytosol] (activates), fyn [cytosol] (activates)
   Upon Fyn phosphorylation, ccbl can inhibit plcg[30]. This is one out of 2 mechanisms ccbl is involved in, and we call it ccblp2 (pool 2, see legend). Since ccbl mediated inhibition is slower than the early events, t=2.
- p38 [cytosol]: level 1 if S_50 = 1 and not (S_99 = 1); otherwise 0
   inputs: zap70 [cytosol] (activates), gadd45 [cytosol] (inhibits)
   gadd45 inhibits the zap70 mediated activation of p38[24].
- sre [cytosol]: level 1 if S_94 = 1 or S_40 = 1; otherwise 0
   inputs: rac1p2 [cytosol] (activates), cdc42 [cytosol] (activates)
   Cdc42 or rac1p2 activate sre [1].
- pkcth [cytosol]: level 1 if S_2 = 1 and S_13 = 1 and S_70 = 1; otherwise 0
   inputs: vav1 [cytosol] (activates), dag [cytosol] (activates), pdk1 [cytosol] (activates)
   Activation of pkcth requires binding to dag, phosphorylation by pdk1, and vav1 [1].
- calcin [cytosol]: level 1 if S_63 = 1 and not (S_25 = 1 or S_67 = 1 or S_93 = 1); otherwise 0
   inputs: cabin1 [cytosol] (inhibits), akap79 [cytosol] (inhibits), cam [cytosol] (activates), calpr1 [cytosol] (inhibits)
   cam binds to and activates calcineurin (calcin), while cabin1, calpr1, akap79 inhibit calcin; negative regulators are dominant over cam [1, 2, 3, 4].
- cabin1 [cytosol]: level 1 if not (S_85 = 1); otherwise 0
   inputs: camk4 [cytosol] (inhibits)
   camk4 deactivates cabin1 [1,2].
- cdc42 [cytosol]: level 1 if S_84 = 1; otherwise 0
   inputs: unknown_input2 [extracellular] (activates)
   Regulation of cdc42 is not clear, thus we set an external input to it. Default value is 0. [1].
- pip3 [cytosol]: level 1 if S_4 = 1 and not (S_3 = 1 or S_86 = 1); otherwise 0
   inputs: pten [cytosol] (inhibits), ship1 [cytosol] (inhibits), pi3k [cytosol] (activates)
   pi3k leads to the production of pip3, while ship1 and pten inhibit this process[1].
- shp1 [cytosol]: level 1 if S_98 = 1 and not (S_75 = 1); otherwise 0
   inputs: erk [cytosol] (inhibits), lckp1 [cytosol] (activates)
   lckp1 and not erk activates shp1 [1,2,3].
- ca [cytosol]: level 1 if S_68 = 1; otherwise 0
   inputs: ip3 [cytosol] (activates)
   ip3 activates calcium [1].
- lckp1 [cytosol]: level 1 if S_11 = 1 and S_57 = 1 and S_8 = 1 and not (S_45 = 1) and not (S_96 = 1); otherwise 0
   inputs: cd4 [extracellular] (activates), lckr [cytosol] (activates), cd45 [cytosol] (activates), csk [cytosol] (inhibits), shp1 [cytosol] (inhibits)
   lckp1 is activated when cd45, cd4, and lckr are all active and shp1 and csk are inactive [1,2].
- gadd45 [cytosol]: level 1 if S_72 = 1; otherwise 0
   inputs: unknown_input [extracellular] (activates)
   Regulation of gadd45 is not clear, thus we set an external input to it. Default value is 1. [1].
- gab2 [cytosol]: level 1 if S_33 = 1 and S_50 = 1 and S_16 = 1 or S_27 = 1 and S_50 = 1 and S_16 = 1; otherwise 0
   inputs: zap70 [cytosol] (activates), gads [cytosol] (activates), lat [cytosol] (activates), grb2 [cytosol] (activates)
   zap70 activates gab2 upon binding to lat and grb2 or gads [1,2,3].